Regulon: TrpR regulon
Organism: Photorhabdus luminescens subsp. laumondii TTO1
Source: RegPrecise 3
Regulator type: Transcription factor
Regulation mode: repressor
Size: 7 genes in 2 operons
Method: comparative genomics reconstruction; positions are relative to the first gene's start codon
Biological process: Tryptophan biosynthesis
Effector: Tryptophan
Regulator family: TrpR
Regulator locus tag: plu0557
Regulog: TrpR - Enterobacteriales

Regulated operons:
- trpE-trpD-trpD-trpC-trpB-trpA. Site: CGTTCCAGTTTACTAGTACA at -196 (score 5.8). Genes: trpE (plu2462): Anthranilate synthase, aminase component (EC 4.1.3.27); trpD (plu2463): Anthranilate synthase, amidotransferase component (EC 4.1.3.27) / Anthranilate phosphoribosyltransferase (EC 2.4.2.18); trpD (plu2464): Anthranilate synthase, amidotransferase component (EC 4.1.3.27) / Anthranilate phosphoribosyltransferase (EC 2.4.2.18); trpC (plu2465): Indole-3-glycerol phosphate synthase (EC 4.1.1.48) / Phosphoribosylanthranilate isomerase (EC 5.3.1.24); trpB (plu2466): Tryptophan synthase beta chain (EC 4.2.1.20); trpA (plu2467): Tryptophan synthase alpha chain (EC 4.2.1.20).
- trpR. Site: TGTACTAGTTAAATAGTATG at -34 (score 6.2). Genes: trpR (plu0557): Trp operon repressor.
